CPD-17923 (cpd36443) in ModelSEED biochemistry

formula C65H102N9O16PRS, charge -2; SMILES *[NH2+][C@@H](COP(=O)([O-])OCC(C)(C)[C@@H](O)C(=O)NCCC(=O)NCCSC(=O)[C@H](CC(C)C)NC(=O)[C@H](C(C)C)N(C)C(=O)[C@@H](NC(=O)[C@@H]1CCCN1C(=O)[C@H](Cc1ccccc1)N(C)C(=O)[C@H](Cc1ccccc1)NC(=O)[C@H](C(C)C)N(C)C(=O)C(O)[C@@H](C)CC)[C@H](C)CC)C(*)=O

Synonyms: an R-2-hydroxy-3-methylpentanoate-methylvaline-phenylalanine-methylphenylalanine-proline-allo-isoleucine-methylvaline-leucyl-ACP; an R-2-hydroxy-3-methylpentanoate-methylvaline-phenylalanine-methylphenylalanine-proline-allo-isoleucine-methylvaline-leucyl-[acp]; an R-Hmp-MeVal-Phe-MePhe-Pro-alle-MeVal-Leu-ACP; an R-Hmp-MeVal-Phe-MePhe-Pro-alle-MeVal-Leu-[acp]

MetaCyc CPD-17923

Formed in:
- ATP + L-Leucine + CPD-17922 <=> PPi + AMP + H+ + CPD-17923 (rxn47072)
Consumed in:
- ATP + NADPH + O2 + S-Adenosyl-L-methionine + L-Valine + CPD-17923 <=> H2O + NADP + PPi + AMP + S-Adenosyl-homocysteine + H+ + CPD-17924 (rxn42396)